MNXR205932: reaction in the MetaNetX namespace

Reaction: 1-Palmitoylglycerophosphoinositol + cholesterol ester = 1-phosphatidyl-1D-myo-inositol(1-) + cholesterol
Not balanced or not checked.
Compounds:
- 1-Palmitoylglycerophosphoinositol (MNXM1560695; vmhM:pailpalm_hs), C25H48O12P, charge -1, SMILES CCCCCCCCCCCCCCCC(=O)OCC(O)COP(=O)([O-])OC1C(O)C(O)C(O)C(O)C1O
- cholesterol ester (MNXM1564118; vmhM:xolest2_hs), C28H45O2*, charge 0, SMILES [*]C(=O)O[C@H]1CC[C@@]2(C)C(=CC[C@H]3[C@@H]4CC[C@H]([C@H](C)CCCC(C)C)[C@@]4(C)CC[C@@H]32)C1
- 1-phosphatidyl-1D-myo-inositol(1-) (MNXM1564054; vmhM:pail_hs), C11H16O13P*2, charge -1, SMILES [*]C(=O)OC[C@H](COP(=O)([O-])O[C@@H]1[C@H](O)[C@H](O)[C@@H](O)[C@H](O)[C@H]1O)OC([*])=O
- cholesterol (MNXM726122; chebi:16113), C27H46O, charge 0, SMILES CC(C)CCC[C@@H](C)[C@H]1CC[C@H]2[C@@H]3CC=C4C[C@@H](O)CC[C@]4(C)[C@H]3CC[C@]12C

The same reaction in each source database:
- VMH LCAT55e: cholesterol + 1-phosphatidyl-1D-myo-inositol(1-) => cholesterol ester + 1-Palmitoylglycerophosphoinositol
